Organism: Arabidopsis thaliana
Source: ATRM (Arabidopsis Transcriptional Regulatory Map)

Activated targets (2):
- FRK1 (AT2G19190), FLG22-induced receptor-like kinase 1: PMID 15618416
- WRKY29 (AT4G23550), WRKY family transcription factor: PMID 15618416

Regulon: WRKY22 regulon
Regulator gene: AT4G01250, WRKY family transcription factor
